4-(4-((5-(4,5-dimethyl-2-nitrophenyl)-2-furanyl)methylene)-4,5-dihydro-3-methyl-5-oxo-1H-pyrazol-1-yl)benzoic acid
Rattus norvegicus, Comparative Toxicogenomics Database, MeSH C584509

Interactions in context:
- 4-(4-((5-(4,5-dimethyl-2-nitrophenyl)-2-furanyl)methylene)-4,5-dihydro-3-methyl-5-oxo-1H-pyrazol-1-yl)benzoic acid inhibits the reaction [Ethanol results in increased expression of ACE mRNA] (PMID 31887396)
- 4-(4-((5-(4,5-dimethyl-2-nitrophenyl)-2-furanyl)methylene)-4,5-dihydro-3-methyl-5-oxo-1H-pyrazol-1-yl)benzoic acid inhibits the reaction [AGT protein modified form promotes the reaction [TP53 protein binds to EP300 protein]] (PMID 26612707)
- 4-(4-((5-(4,5-dimethyl-2-nitrophenyl)-2-furanyl)methylene)-4,5-dihydro-3-methyl-5-oxo-1H-pyrazol-1-yl)benzoic acid inhibits the reaction [AGT protein modified form results in increased acetylation of TP53 protein] (PMID 26612707)

Effects on cell and tissue processes:
- 4-(4-((5-(4,5-dimethyl-2-nitrophenyl)-2-furanyl)methylene)-4,5-dihydro-3-methyl-5-oxo-1H-pyrazol-1-yl)benzoic acid inhibits the reaction [Ethanol results in increased histone H3-K27 acetylation], in Bone Marrow, Stem Cells (PMID 31887396)
- 4-(4-((5-(4,5-dimethyl-2-nitrophenyl)-2-furanyl)methylene)-4,5-dihydro-3-methyl-5-oxo-1H-pyrazol-1-yl)benzoic acid inhibits the reaction [Ethanol results in increased histone H3-K9 acetylation], in Bone Marrow, Stem Cells (PMID 31887396)
